Lung innervation and inhibitory non-adrenergic non-cholinergic (iNANC)-mediated signaling pathways
Molecular mechanisms and therapeutic targets in lung cancer–nerve crosstalk. Ziyang Xu, et al. Chin Med J Pulm Crit Care Med. 2026 Jun;4(2). PMC13323558, F1

Lung innervation and inhibitory non-adrenergic non-cholinergic (iNANC)-mediated signaling pathways. Schematic overview of neural circuits innervating the lung, highlighting sensory afferents and autonomic efferents converging on the pulmonary plexus. Parasympathetic efferents arising from the brainstem (medulla oblongata) travel via the vagus nerve and relay in parasympathetic ganglia, whereas sympathetic efferents originate from the spinal cord and project through thoracic ganglia. Sensory inputs return to the central nervous system via vagal ganglia and dorsal root ganglia. The inset illustrates signaling in iNANC nerves, where action potential–evoked Ca²⁺ influx activates neuronal nitric oxide synthase (nNOS) to generate nitric oxide (NO) from L-arginine, leading to soluble ornithine cyclase activation, conversion of guanosine triphosphate (GTP) to cyclic guanosine monophosphate (cGMP), and downstream Ca²⁺-dependent responses in target airway tissues. Carbon monoxide (CO) may also participate as a gaseous signaling mediator in nonadrenergic noncholinergic pathways
